Protein: Mbp (myelin basic protein)
Species: Mus musculus
Database: PhosphoSitePlus regulatory sites
Protein type: Cytoskeletal
UniProt: P04370-5

Modified sites with a known effect (2):
- T93 phosphorylation: HFFKNIVtPRTPPPS | domain Myelin_MBP | function: molecular association, regulation; intracellular localization; protein conformation | process: cytoskeletal reorganization | protein binding: Fyn (disrupted) | PMID 21887699; 23861868
- T96 phosphorylation: KNIVTPRtPPPSQGK | domain Myelin_MBP | function: protein stabilization; molecular association, regulation; intracellular localization | process: cytoskeletal reorganization | protein binding: Fyn (disrupted) | PMID 21887699; 23861868
